Syringic acid (cpd07719) in ModelSEED biochemistry

formula C9H9O5, charge -1, mass 197.0; SMILES COc1cc(C(=O)[O-])cc(OC)c1O; InChIKey JMSVCTWVEWCHDZ-UHFFFAOYSA-M

Synonyms: 4-Hydroxy-3,5-dimethoxybenzoate; 4-hydroxy-3,5-dimethoxy-Benzoic acid; 4-hydroxy-3,5-dimethoxybenzoate; Gallic acid 3,5-dimethyl ether; Syringate; syringate

KEGG C10833; MetaCyc CPD-8486; ChEBI 132111

Formed in:
- 5-Methyltetrahydrofolate + 3-O-Methylgallate => Tetrahydrofolate + Syringic acid (rxn16130, EC 2.1.1.-)
- H2O + NAD + syringaldehyde => NADH + 2 H+ + Syringic acid (rxn40999)
Consumed in:
- Syringic acid + THF-GLU-N <=> 3-O-Methylgallate (rxn46565)
- H+ + Syringic acid + a [Co(I) methoxylated-aromatic-compound-specific corrinoid protein] <=> 3-O-Methylgallate + a [methyl-Co(III) methoxylated-aromatic-compound-specific corrinoid protein] (rxn57725)